Possible Homo sapiens genes, matched automatically to the figure's text: AXIN2, APC, GSK3B, CTNNB1, IL1B, TCF4, MBP, MAG, OLIG2, SOX10, OLIG1

Caption: Table of Contents Image (TOCI): A sketch map demonstrates the cellular and molecular mechanism associated with PWMD in the septic neonatal rats. Microglia and astrocyte are activated in the PWM after intraperitoneal injection of LPS and release massive amounts of C3a and IL‐1β. Then they will bind to their receptors (C3aR and IL‐1R1) on the OLs and may activate AKT signaling pathway. It will inhibit GSK3β, allowing β‐catenin cytoplasmic accumulation and binding to TCF4 in the nucleus for nuclear translocation to active WNT/β‐catenin signaling pathway. It can lead to the delay of maturation or differentiation of OPCs through inhibiting the differentiation transcription factor of OPCs. This would contribute to axonal hypomyelination in the PWM in the experimental induced septic neonatal rats. XAV‐939, a selective inhibitor of WNT/β‐catenin signaling pathway, which may indirectly stabilize Axin2 through Tankyrase1/2, can promote the maturation or differentiation of OPCs in vitro.
Paper: Complement C3a induces axonal hypomyelination in the periventricular white matter through activation of WNT/β‐catenin signal pathway in septic neonatal rats experimentally induced by lipopolysaccharide. Peixian Huang, et al. Brain Pathol. 2020 May;30(3):495-514. PMC8018074, F8
Pathway figure: Complement C3a induces axonal hypomyelination in the periventricular white matter through activation of WNT/B‐catenin signal pathway in septic neonatal rats experimentally induced by lipopolysaccharide
